# Butenafine
KEGG compound C08067

Properties
  Formula: C23H27N
  Exact mass: 317.2144
  Mol weight: 317.47

Comment
  Same as: D07596

Cross-references
  CAS: 101828-21-1
  PubChem: 10267
  ChEBI: 3238
  NIKKAJI: J276.436I
